Isocyanates
Homo sapiens, Comparative Toxicogenomics Database, MeSH D017953

Isocyanates analog results in increased expression of protein:
- CXCL8, IFNG, IL12A, IL12B, IL1B, IL6, TNF (PMID 19111005)

Isocyanates results in increased expression of protein:
- ATM, ATR, H2AX, TP53 (PMID 19283680)

Isocyanates analog results in increased phosphorylation of protein:
- ATM, H2AX (PMID 19111005)

Isocyanates analog results in decreased activity of protein:
- GSR (PMID 19111005)
